Organism: Homo sapiens
EC: 2.3.1.61
Copies in the complex: 24

Reactions catalysed
S-Glutaryldihydrolipoamide + Coenzyme A => Glutaryl-CoA + Dihydrolipoamide

Function
The 2-oxoglutarate dehydrogenase complex catalyzes the overall conversion of 2-oxoglutarate to succinyl-CoA and CO(2). It contains multiple copies of 3 enzymatic components: 2-oxoglutarate dehydrogenase (E1), dihydrolipoamide succinyltransferase (E2) and lipoamide dehydrogenase (E3).

Enzyme or complex: Dihydrolipoyllysine-residue succinyltransferase component of 2-oxoglutarate dehydrogenase complex, mitochondrial (DLST, UniProt P36957)